Organism: Homo sapiens
Source: miRTarBase
Content: experimentally tested microRNA to target interactions; genes are those of the organism named

Repressed targets with strong evidence (14):
- AGO1 (argonaute RISC component 1): Immunohistochemistry, Immunoprecipitaion, Luciferase reporter assay, Northern blot, qRT-PCR, Western blot (site GAAGGCAGAACGCTGTTACCTCA); Immunohistochemistry, Immunoprecipitaion, Luciferase reporter assay, Northern blot, qRT-PCR, Western blot; PMID 23426184
- ASCL1 (achaete-scute family bHLH transcription factor 1): ChIP-seq, GFP reporter assay, Immunocytochemistry, Immunohistochemistry, Luciferase reporter assay, qRT-PCR (site AACATGTAATGCTATTACCTCT, AGAGGCCACCAGTTGTACTTCA); PMID 23884650
- AURKB (aurora kinase B): Luciferase reporter assay, qRT-PCR, Western blot; PMID 25997616
- BMP4 (bone morphogenetic protein 4): Luciferase reporter assay, qRT-PCR, Western blot (site CACTA-CACAG-AC-TGCTT-CCT-TA, CACTA-CACAG-AC-TGAGT-AAG-TC); PMID 23454123
- COPS6 (COP9 signalosome subunit 6): Western blot; PMID 21530537
- COPS8 (COP9 signalosome subunit 8): Western blot; PMID 21530537
- GPS1 (G protein pathway suppressor 1): Western blot; PMID 21530537
- IGF1 (insulin like growth factor 1): Luciferase reporter assay, Western blot (site CCCCCAAACAUUUAUCUACCUCA, CCCCCAAACAUUUAUCAUGGAGA); PMID 25305490
- IL13 (interleukin 13): Luciferase reporter assay, Reporter assay;Other (site cuguguacagaauucugcuaccuca); PMID 21616524
- IL2 (interleukin 2): Luciferase reporter assay; PMID 27145859
- NEUROG1 (neurogenin 1): ChIP-seq, GFP reporter assay, Immunocytochemistry, Immunohistochemistry, Luciferase reporter assay, qRT-PCR (site CACAGGGCTGGAGAGTACTTTA); PMID 23884650
- NTRK3 (neurotrophic receptor tyrosine kinase 3): Luciferase reporter assay, Western blotting, Immunofluorescence, qRT-PCR; PMID 34020702
- SOCS1 (suppressor of cytokine signaling 1): Luciferase reporter assay (site CUGAACUCGCACCUCCUACCUCU, GUGAACUCGCACCUCAUCGAUCU); PMID 21742974
- TLR4 (toll like receptor 4): Luciferase reporter assay, qRT-PCR, Western blot (site GTCATTTCAACTCTTACCTCAT, GTCATTTCAACTCTTACCGAAT); PMID 17660297

Weak evidence from CLASH, PMID 23622248 (10):
EP400 TNS3 ADGRL2 DDOST ARPC1A KDM5B PIK3C2A CDC25A RRM1 EGLN3

Weak evidence from HITS-CLIP, PMID 19536157 (2):
PAFAH2 NAP1L1

Weak evidence from HITS-CLIP, PMID 23313552 (16):
ADH5, DNAJC28, ZNF799, ATXN2, PRSS22, CHTOP, EDEM3, AMD1, ZNF417, NHLRC2, POLR3D, FPR1, IPO9, KIAA1328, CTPS1, ZNF443

Weak evidence from HITS-CLIP, PMID 23706177 (23):
- ARL8B (ARF like GTPase 8B)
- BRI3BP (BRI3 binding protein)
- CDKAL1 (CDKAL1 threonylcarbamoyladenosine tRNA methylthiotransferase)
- COX6B1 (cytochrome c oxidase subunit 6B1)
- CPA4 (carboxypeptidase A4)
- DNAH9 (dynein axonemal heavy chain 9)
- DTX3L (deltex E3 ubiquitin ligase 3L)
- EIF4A3 (eukaryotic translation initiation factor 4A3)
- INTS7 (integrator complex subunit 7)
- ITGA3 (integrin subunit alpha 3)
- MTX3 (metaxin 3)
- PHACTR4 (phosphatase and actin regulator 4)
- PRIM2 (DNA primase subunit 2)
- RAB19 (RAB19, member RAS oncogene family)
- RFC2 (replication factor C subunit 2)
- SAR1A (secretion associated Ras related GTPase 1A)
- SLC19A3 (solute carrier family 19 member 3)
- SLC38A7 (solute carrier family 38 member 7)
- STAT2 (signal transducer and activator of transcription 2)
- ZFAND4 (zinc finger AN1-type containing 4)
- ZNF578 (zinc finger protein 578)
- ZNF584 (zinc finger protein 584)
- ZNF738 (zinc finger protein 738)

Weak evidence from HITS-CLIP, PMID 23824327 (3):
- ZNF556 (zinc finger protein 556)
- RWDD1 (RWD domain containing 1)
- FMO4 (flavin containing dimethylaniline monoxygenase 4)

Weak evidence from PAR-CLIP, PMID 20371350 (17):
VCF1, SURF4, PEG10, ZBTB37, TRIM71, CALU, C1orf21, PARP16, BACH1, HMGA2, E2F6, GNG5, THYN1, TGOLN2, ABHD17C, GOLGA4, EMILIN2

Weak evidence from PAR-CLIP, PMID 21572407 (50):
ACTA1 ADIPOR2 AKAP8 ARIH1 ASPNAT BEND4 C19orf47 CBX5 CCNT2 CDKN1A CDV3 COLEC12 DNAL1 DUSP1 ECHDC1 EPHA4 FAM222B FBXL20 HAND1 HASPIN IGF2BP1 IGF2BP3 LRIG3 MAPK6 MCF2L2
MSI2 MXD1 NAA30 PDZD8 PEX11B PGRMC1 PLEKHA3 PM20D2 PMPCA PRORP RAD18 RBM12B RRM2 SALL3 SLC16A9 SUOX TGFBR3 TXLNA TXLNG UBXN2B USP38 ZNF200 ZNF264 ZNF460 ZNF611

Weak evidence from PAR-CLIP, PMID 22012620 (5):
LEFTY1, OPRL1, RRAD, SOD2, WASL

Weak evidence from PAR-CLIP, PMID 22100165 (6):
ANKRD46, ATP6V1G1, COXFA4P1, FMNL3, KIF27, ZNF774

Weak evidence from PAR-CLIP, PMID 22291592 (4):
- PLEKHO1 (pleckstrin homology domain containing O1)
- SLC12A7 (solute carrier family 12 member 7)
- SNX17 (sorting nexin 17)
- TBC1D19 (TBC1 domain family member 19)

Weak evidence from PAR-CLIP, PMID 23446348 (28):
AK4, ARID3B, C1orf210, CD59, COIL, DIABLO, DNA2, DVL3, ESPL1, FBXW2, FERRY3, FIGN, FZD9, IGDCC4, IKZF3, NCKIPSD, NUP155, ONECUT2, PPP2R2A, RDX, SMC1A, STK4, TRMO, TSLIG1, YOD1,
ZCCHC3, ZNF566, ZNF644

Weak evidence from PAR-CLIP, PMID 23592263 (91):
ABT1, ACOT9, AHCYL2, AHR, AP1S1, AREL1, ARID3A, ATG12, ATG9A, ATP6V1F, ATXN7L3, ATXN7L3B, BZW1, C19orf53, C1RL, CCND1, CEP120, COL8A1, CRY2, DISC1, EDN1, EFHD2, EIF4G2, FAM43A, FNDC3A,
FXN, GABPB1, GLO1, GRPEL2, H2BC12, HERPUD1, HMGA1, ICOSLG, IFNLR1, IGF1R, KCTD21, KIAA0930, KLHDC8B, KREMEN1, LIMD2, LRRC20, LYN, MAP2K7, MDM4, MEIS3P1, MIEF1, MLLT10, MRPL12, MTUS1, NAA20,
NKAPD1, NOA1, NOM1, NR6A1, NUCB2, OPA3, OTULINL, PCGF3, PDP2, PGM2L1, PLAGL2, PLXND1, PMAIP1, POFUT3, POLR2D, PPP1R15B, QDPR, RAB40C, RABL2A, RABL2B, RHD, RIMOC1, RNF144B, SACK1G, SLC11A2,
SLC20A1, SYNJ2BP, THEM6, TMED5, TMTC3, TNFSF9, TSC22D2, TUBB2A, VCL, YAE1, YWHAZ, ZBTB5, ZC3HAV1L, ZNF28, ZNF587, ZNF8

Weak evidence from PAR-CLIP, PMID 24398324 (28):
- SLC10A7 (solute carrier family 10 member 7)
- STRN (striatin)
- PDE12 (phosphodiesterase 12)
- SLC5A6 (solute carrier family 5 member 6)
- RNFT1 (ring finger protein, transmembrane 1)
- MFSD8 (major facilitator superfamily domain containing 8)
- SUMO1 (small ubiquitin like modifier 1)
- SMCR8 (SMCR8-C9orf72 complex subunit)
- NSD1 (nuclear receptor binding SET domain protein 1)
- NCOA3 (nuclear receptor coactivator 3)
- PLCG2 (phospholipase C gamma 2)
- RAB11FIP4 (RAB11 family interacting protein 4)
- CLDN12 (claudin 12)
- THBS1 (thrombospondin 1)
- MBD2 (methyl-CpG binding domain protein 2)
- NHLRC3 (NHL repeat containing 3)
- SDR42E1 (short chain dehydrogenase/reductase family 42E, member 1)
- RBFOX2 (RNA binding fox-1 homolog 2)
- KPNA5 (karyopherin subunit alpha 5)
- SMARCAD1 (SNF2 related chromatin remodeling ATPase with DExD box 1)
- GGA3 (golgi associated, gamma adaptin ear containing, ARF binding protein 3)
- CEP135 (centrosomal protein 135)
- RNF44 (ring finger protein 44)
- CELF1 (CUGBP Elav-like family member 1)
- H2BC5 (H2B clustered histone 5)
- KMT2D (lysine methyltransferase 2D)
- ACER2 (alkaline ceramidase 2)
- SEMA4C (semaphorin 4C)

Weak evidence from PAR-CLIP, PMID 26701625 (27):
- CASTOR2 (cytosolic arginine sensor for mTORC1 subunit 2)
- CRX (cone-rod homeobox)
- CXCL8 (C-X-C motif chemokine ligand 8)
- DYRK3 (dual specificity tyrosine phosphorylation regulated kinase 3)
- ERO1A (endoplasmic reticulum oxidoreductase 1 alpha)
- FNDC9 (fibronectin type III domain containing 9)
- GATM (glycine amidinotransferase)
- GPAT4 (glycerol-3-phosphate acyltransferase 4)
- KIAA1143 (KIAA1143)
- MARCKSL1 (MARCKS like 1)
- MARS2 (methionyl-tRNA synthetase 2, mitochondrial)
- MEF2D (myocyte enhancer factor 2D)
- MIDN (midnolin)
- MYO18A (myosin XVIIIA)
- PBX2 (PBX homeobox 2)
- PDLIM5 (PDZ and LIM domain 5)
- PLD3 (phospholipase D family member 3)
- POLL (DNA polymerase lambda)
- POTEG (POTE ankyrin domain family member G)
- POTEM (POTE ankyrin domain family member M)
- RHBDF2 (rhomboid 5 homolog 2)
- SOCS7 (suppressor of cytokine signaling 7)
- SYT1 (synaptotagmin 1)
- TOMM40L (translocase of outer mitochondrial membrane 40 like)
- TRAPPC10 (trafficking protein particle complex subunit 10)
- TUBB4A (tubulin beta 4A class IVa)
- ZNF609 (zinc finger protein 609)

Weak evidence from PAR-CLIP, PMID 27292025 (10):
TMED4 STX3 MAGEA12 USP47 PDGFB AQP6 PRR5-ARHGAP8 IL6R MAGEA3 MAGEA6

Weak evidence from TRAP, PMID 24510096 (1):
MYC

microRNA: hsa-let-7i-5p
